Relations of Homo sapiens COPA in Comparative Toxicogenomics Database, through Pathway Commons
This database curates links between chemicals and genes. Its gene-to-gene pairs are inferred by rule, often only because both genes are linked to the same chemical, so the cited papers may not show a direct effect.

COPA has its expression controlled by PPARG [PMID 16197558].
COPA has its state changed by SLC10A1 [PMID 27129696, 32209977].
COPA is affected by 4,4'-sulfonyldiphenol [PMID 34186270]; Bisphenol B [PMID 34186270]; FR900359 [PMID 37730182]; Lactic Acid [PMID 30851411]; N-methyl-4-phenylpyridinium; U0126 [PMID 12710931]; acrolein [PMID 32699268]; aflatoxin B1 [PMID 30157460]; alpha-pinene [PMID 32699268]; arsenite(3-) [PMID 23974009]; atrazine [PMID 22378314]; benzo[a]pyrene [PMID 30157460]; bisphenol A [PMID 31601247, 34186270, 37567409]; bisphenol F [PMID 34186270]; caffeine [PMID 35688186]; chloropicrin [PMID 26352163]; ciglitazone [PMID 16197558]; cobalt dichloride [PMID 19376846]; coumarin [PMID 35688186]; crocidolite asbestos [PMID 29523930]; cyclosporin A [PMID 20106945]; diethylstilbestrol [PMID 36621641]; fluorescein 5-isothiocyanate; irinotecan [PMID 18927307]; ivermectin [PMID 32959892].
COPA is affected by lead(0) [PMID 19921347]; methylmercury chloride [PMID 28001369]; methylparaben [PMID 31745603]; ozone [PMID 32699268]; paracetamol [PMID 21420995, 29067470, 33387578]; perfluorooctanoic acid [PMID 26879310]; ribonucleotide; sodium arsenite [PMID 30528433]; tert-butyl hydroperoxide [PMID 15336504]; thapsigargin [PMID 22378314]; tunicamycin [PMID 17127020, 22378314]; valproic acid [PMID 29154799]; volatile organic compound [PMID 32699268].